Organism: Listeria monocytogenes serovar 1/2a (strain ATCC BAA-679 / EGD-e)

Member: Glycerol-3-phosphate dehydrogenase [NAD(P)+], gene gpsA (lmo1936), UniProt Q8Y5W9, EC 1.1.1.94
  dihydroxyacetone phosphate + NADH + H(+) => sn-glycerol 3-phosphate + NAD(+) [RHEA:11092]
  dihydroxyacetone phosphate + NADPH + H(+) => sn-glycerol 3-phosphate + NADP(+) [RHEA:11096]
  Location: Cytoplasm
  Evidence for the pathway: by sequence model
Member: Heptaprenylglyceryl phosphate synthase, gene pcrB (lmo1760), UniProt Q8Y6C8, EC 2.5.1.n9
  sn-glycerol 1-phosphate + all-trans-heptaprenyl diphosphate = 3-heptaprenyl-sn-glycero-1-phosphate + diphosphate [RHEA:33495] PMID:21761520, PMID:24684232
  Cofactors: Mg(2+)
  Function: Prenyltransferase that catalyzes in vivo the transfer of the heptaprenyl moiety of heptaprenyl pyrophosphate (HepPP; 35 carbon atoms) to the C3 hydroxyl of sn-glycerol-1-phosphate (G1P), producing heptaprenylglyceryl phosphate (HepGP). This reaction is an ether-bond-formation step in the biosynthesis of archaea-type G1P-based membrane lipids found in Bacillales. To a much lesser extent, is also able to use geranylgeranyl diphosphate (GGPP; C20) as the prenyl donor.
  Evidence for the pathway: by sequence model

Pathway: glycerophospholipid metabolism (membrane lipid metabolism) in Listeria monocytogenes serovar 1/2a (strain ATCC BAA-679 / EGD-e).
